RAB10 (Homo sapiens): relations recorded in PhosphoSitePlus

RAB10 has its phosphorylation controlled by LRRK2 [PMID 20736484, 23312004, 23836654, 24719451, 27251275, 28860483 and 11 more].